Organism: Homo sapiens
Type: enzyme
EC: 2.5.1.-
Location: Mitochondrion (Probable)
General function: Involved in ATP binding
Domains: Cob_adeno_trans (PF01923)

Reactions
reaction R05220 (experimental data)
reaction R07268 (experimental data)

Associated metabolites
Adenosyl cobyrinic acid a,c diamide; Adenosyl cobinamide; Cob(I)yrinate a,c diamide; Cobinamide; Adenosylcobalamin; Cob(I)alamin; Adenosine triphosphate; Manganese; Triphosphate; Cyanocobalamin (PMID 16439175, 16410054); Hydroxocobalamin (PMID 17139284, 17016423)

Pathways
adenosylcobalamin biosynthesis; Porphyrin and chlorophyll metabolism (map00860)

Gene Ontology
Biological process: cobalamin biosynthetic process
Cellular component: mitochondrion
Function: cob(i)yrinic acid a,c-diamide adenosyltransferase activity; transferase activity, transferring alkyl or aryl (other than methyl) groups; adenyl nucleotide binding; binding; catalytic activity; transferase activity; nucleoside binding; purine nucleoside binding; adenyl ribonucleotide binding; atp binding
Molecular function: cob(I)yrinic acid a,c-diamide adenosyltransferase activity; ATP binding
Process: porphyrin metabolic process; porphyrin biosynthetic process; metabolic process; nitrogen compound metabolic process; tetrapyrrole metabolic process; cobalamin biosynthetic process

References
PMID 15489334, PMID 15781192, PMID 12471062, PMID 12514191, PMID 17176040

Protein: Cob(I)yrinic acid a,c-diamide adenosyltransferase, mitochondrial (gene MMAB, UniProt Q96EY8, HMDBP01012, locus 12q24); also called Cob(I)alamin adenosyltransferase, Methylmalonic aciduria type B protein